transcription factor Zelda
KEGG ortholog K29159
Symbol: ZLD
